Caption: Mechanism of LGZGD acting on the Nrf2/Keap1/HO-1 signaling pathway.
Paper: Ling-Gui-Zhu-Gan Decoction Protects H9c2 Cells against H2O2-Induced Oxidative Injury via Regulation of the Nrf2/Keap1/HO-1 Signaling Pathway. Xiang Wang, et al. Evid Based Complement Alternat Med. 2020;2020:8860603. PMC7721500, F5
Pathway figure: LGZGD acting on the Nrf2/Keap1/HO-1 signaling pathway
